# 46,XX testicular disorder of sex development
KEGG disease H00598
Category: Reproductive system disease

46,XX disorder of sex development (46,XX DSD) is a condition in which the individual shows ambiguous genitalia with a 46,XX karyotype. Formerly, 46,XX DSD was also known as XX sex reversal (SRXX) or female pseudohermaphroditism. Testicular DSD patients, who have testicular tissue in the absence of an ovarian tissue, are phenotypically normal males.

Genes
* (SRXX1) SRY (sex determining region Y)
* (SRXX2) SOX9 (SRY-box transcription factor 9)
* (SRXX3) SOX3 (SRY-box transcription factor 3)
* (SRXX4) NR5A1 (nuclear receptor subfamily 5 group A member 1)
* (SRXX5) NR2F2 (nuclear receptor subfamily 2 group F member 2)

Subgroups
* SERKAL syndrome
* Palmoplantar hyperkeratosis with squamous cell carcinoma of skin and sex reversal (PPK-SCC)

Classification
* Human diseases in ICD-11 classification > 20 Developmental anomalies > Multiple developmental anomalies or syndromes > LD2A  Malformative disorders of sex development

Cross-references
* ICD-11: LD2A.Y
* MeSH: D058531
* OMIM: 400045 278850 300833 617480 618901

References
* Kousta E et al. Sex determination and disorders of sex development according to the revised nomenclature and classification in 46,XX individuals. Hormones (Athens) 9:218-131 (2010) doi:10.14310/horm.2002.1272
* Moshiri M et al. Evaluation and management of disorders of sex development: multidisciplinary approach to a complex diagnosis. Radiographics 32:1599-618 (2012) doi:10.1148/rg.326125507
* Zenteno-Ruiz JC et al. 46,XX sex reversal. Arch Med Res 32:559-66 (2001) PMID:11750731 [SRXX1]
* Cox JJ et al. A SOX9 duplication and familial 46,XX developmental testicular disorder. N Engl J Med 364:91-3 (2011) PMID:21208124 [SRXX2]
* Sutton E et al. Identification of SOX3 as an XX male sex reversal gene in mice and humans. J Clin Invest 121:328-41 (2011) PMID:21183788 [SRXX3]
* Baetens D et al. NR5A1 is a novel disease gene for 46,XX testicular and ovotesticular disorders of sex development. Genet Med 19:367-376 (2017) PMID:27490115 [SRXX4]
* Bashamboo A et al. Loss of Function of the Nuclear Receptor NR2F2, Encoding COUP-TF2, Causes Testis Development and Cardiac Defects in 46,XX Children. Am J Hum Genet 102:487-493 (2018) PMID:29478779 [SRXX5]
